Drug: Povidone I 131 (USAN)
KEGG drug D05585

[Efficacy]
  Radioactive agent

[Cross-references]
  PubChem: 47207249
